MNXR130025: alternansucrase

Reaction: sucrose + Amylose = keto-D-fructose + an alternan
Not balanced or not checked.
EC numbers: 2.4.1.140 (alternansucrase)

The same reaction in each source database:
- SABIO-RK 10769: Sucrose + alpha-D-Glucan = D-Fructose + Alternan
